Target: GATC
Organism: Homo sapiens
Identifier: O43716
Protein name: Glutamyl-tRNA(Gln) amidotransferase subunit C, mitochondrial

Regulation collected from pathway and interaction resources:
- Binding partners, no direction known: QRSL1 [DIP, HINT, IntAct; PMID 19805282, 33961781]

Intercellular roles and location: intracellular